Pathway figure: Biochemical pathways involved in the synthesis of COR and coronafacoyl compounds in P
Paper: Pseudomonas syringae Phytotoxins: Mode of Action,  Regulation, and Biosynthesis by Peptide and Polyketide Synthetases. Carol L. Bender, et al. Microbiol Mol Biol Rev. 1999 Jun;63(2):266-292. PMC98966, FIG. 5

Caption: Biochemical pathways involved in the synthesis of COR and coronafacoyl compounds in P. syringae pv. glycinea PG4180. COR consists of a polyketide component, CFA, coupled (CPL) via amide-bond formation to an amino acid component, CMA. CFA is synthesized as a branched polyketide from three acetate units, one pyruvate unit, and one butyrate unit via an unknown sequence of events (). CMA is derived from isoleucine via alloisoleucine and cyclized by an unknown mechanism (, ). CMA functions as an intermediate in the COR biosynthetic pathway, which indicates that cyclization of l-alloisoleucine to form CMA occurs before CFA and CMA are coupled (). The coronafacoyl analogues, CFA-Ile and CFA-aIle result from amide bond formation between CFA and isoleucine and alloisoleucine, respectively, and are not utilized further in the synthesis of COR.
